fluazifop-butyl
Caenorhabditis elegans, Comparative Toxicogenomics Database, MeSH C050585

Effects on cell and tissue processes:
- fluazifop-butyl analog results in decreased hatching, in Ovum (PMID 26987796)
